RHEA:19021: glycoprotein-fucosylgalactoside alpha-N-acetylgalactosaminyltransferase

Enzyme classification: EC 2.4.1.40, glycoprotein-fucosylgalactoside alpha-N-acetylgalactosaminyltransferase
Equation: an alpha-L-fucosyl-(1->2)-beta-D-galactosyl derivative + UDP-N-acetyl-alpha-D-galactosamine = an N-acetyl-alpha-D-galactosaminyl-(1->3)-[alpha-L-fucosyl-(1->2)]-beta-D-galactosyl derivative + UDP + H(+)
Left side:
- an alpha-L-fucosyl-(1->2)-beta-D-galactosyl derivative [α-L-fucosyl-(1→2)-β-D-galactoside]: CHEBI:140327; formula C12H21O10R, charge 0; SMILES *O[C@@H]1O[C@H](CO)[C@H](O)[C@H](O)[C@H]1O[C@@H]1O[C@@H](C)[C@@H](O)[C@@H](O)[C@@H]1O
- UDP-N-acetyl-alpha-D-galactosamine [UDP-N-acetyl-α-D-galactosamine(2−)]: CHEBI:67138; formula C17H25N3O17P2, charge -2; SMILES CC(=O)N[C@H]1[C@@H](OP(=O)([O-])OP(=O)([O-])OC[C@H]2O[C@@H](n3ccc(=O)[nH]c3=O)[C@H](O)[C@@H]2O)O[C@H](CO)[C@H](O)[C@@H]1O
Right side:
- an N-acetyl-alpha-D-galactosaminyl-(1->3)-[alpha-L-fucosyl-(1->2)]-beta-D-galactosyl derivative [N-acetyl-α-D-galactosaminyl-(1→3)-[α-L-fucosyl-(1→2)]-β-D-galactose derivative]: CHEBI:140559; formula C20H34NO15R, charge 0; SMILES *O[C@@H]1O[C@H](CO)[C@H](O)[C@H](O[C@H]2O[C@H](CO)[C@H](O)[C@H](O)[C@H]2NC(C)=O)[C@H]1O[C@@H]1O[C@@H](C)[C@@H](O)[C@@H](O)[C@@H]1O
- UDP [UDP(3−)]: CHEBI:58223; formula C9H11N2O12P2, charge -3; SMILES O=c1ccn([C@@H]2O[C@H](COP(=O)([O-])OP(=O)([O-])[O-])[C@@H](O)[C@H]2O)c(=O)[nH]1
- H(+) [hydron]: CHEBI:15378; formula H, charge 1; SMILES [H+]
Reaction SMILES (left to right): *O[C@@H]1O[C@H](CO)[C@H](O)[C@H](O)[C@H]1O[C@@H]1O[C@@H](C)[C@@H](O)[C@@H](O)[C@@H]1O.CC(=O)N[C@H]1[C@@H](OP(=O)([O-])OP(=O)([O-])OC[C@H]2O[C@@H](N3C=CC(=O)NC3=O)[C@H](O)[C@@H]2O)O[C@H](CO)[C@H](O)[C@@H]1O>>*O[C@@H]1O[C@H](CO)[C@H](O)[C@H](O[C@H]2O[C@H](CO)[C@H](O)[C@H](O)[C@H]2NC(C)=O)[C@H]1O[C@@H]1O[C@@H](C)[C@@H](O)[C@@H](O)[C@@H]1O.O=C1C=CN([C@@H]2O[C@H](COP(=O)([O-])OP(=O)([O-])[O-])[C@@H](O)[C@H]2O)C(=O)N1.[H+]
Status: approved, chemically balanced.
Gene Ontology function: GO:0004380 glycoprotein-fucosylgalactoside alpha-N-acetylgalactosaminyltransferase activity
Cross-references: MetaCyc 2.4.1.40-RXN; KEGG R04423
General form of 5 reaction(s):
- an alpha-L-Fuc-(1->2)-beta-D-Gal-(1->3)-beta-D-GlcNAc derivative + UDP-N-acetyl-alpha-D-galactosamine = an alpha-D-GalNAc-(1->3)-[alpha-L-Fuc-(1->2)]-beta-D-Gal-(1->3)-beta-D-GlcNAc derivative + UDP + H(+) (RHEA:84499)
- an alpha-L-Fuc-(1->2)-beta-D-Gal-(1->4)-beta-D-GlcNAc derivative + UDP-N-acetyl-alpha-D-galactosamine = an alpha-D-GalNAc-(1->3)-[alpha-L-Fuc-(1->2)]-beta-D-Gal-(1->4)-beta-D-GlcNAc derivative + UDP + H(+) (RHEA:84507)
- an alpha-L-Fuc-(1->2)-beta-D-Gal-(1->4)-beta-D-Glc derivative + UDP-N-acetyl-alpha-D-galactosamine = an alpha-D-GalNAc-(1->3)-[alpha-L-Fuc-(1->2)]-beta-D-Gal-(1->4)-beta-D-Glc derivative + UDP + H(+) (RHEA:84511)
- an alpha-L-Fuc-(1->2)-beta-D-Gal-(1->3)-alpha-D-GalNAc derivative + UDP-N-acetyl-alpha-D-galactosamine = an alpha-D-GalNAc-(1->3)-[alpha-L-Fuc-(1->2)]-beta-D-Gal-(1->3)-alpha-D-GalNAc derivative + UDP + H(+) (RHEA:84535)
- an alpha-L-Fuc-(1->2)-beta-D-Gal-(1->3)-beta-D-GalNAc derivative + UDP-N-acetyl-alpha-D-galactosamine = an alpha-D-GalNAc-(1->3)-[alpha-L-Fuc-(1->2)]-beta-D-Gal-(1->3)-beta-D-GalNAc derivative + UDP + H(+) (RHEA:84539)

Enzymes curated in Swiss-Prot (4 proteins, 3 organisms):
- Homo sapiens (Human): ABO, Histo-blood group ABO system transferase (P16442; physiological direction left-to-right; experimental; PMID:12198488, PMID:12529355, PMID:16326711, PMID:17259183)
- Mus musculus (Mouse): Abo, Histo-blood group ABO system transferase (P38649; curator inference; PMID:11278752)
- Rattus norvegicus (Rat): Abo2, Histo-blood group ABO system transferase 2 (Q8CFC4; by similarity); Abo, Histo-blood group ABO system transferase 1 (Q9ET32; by similarity)

Literature: PMID:17259183, PMID:12198488, PMID:2341371, PMID:6434182
